Organism: Homo sapiens
Source: HPA subcellular, additional location

Members (18):
ANKRD40, CARF, CD48, CDCA7L, CHCHD1, FKBP5, HOXB5, INO80C, KIF7, PHAF1, RSRC2, SMAD7, SMUG1, SPECC1, STOX1, TRERF1, ZNF575, ZSWIM3

Category: Cytosol;Nucleoli fibrillar center